A mathematical model (Homo sapiens)

Compartments: cyt (size 2) NCIT:C13226; nuc (size 1) NCIT:C13197

Species
- TGFb_TGFR1_surface [cyt]: symbol TGFb_R1_surface; initial 16.1097; GO:0070021; NCIT:C13376; UniProt P01137 TGFB1; UniProt P36897 TGFBR1
- TGFb_TGFR2_surface [cyt]: symbol TGFb_R2_surface; initial 6.94112; GO:0070021; NCIT:C13376; UniProt P01137 TGFB1; UniProt P37173 TGFBR2
- TGFb_TGFR1_endo [cyt]: symbol TGFb_R1_endo; initial 18.7631; GO:0016197; GO:0070021; UniProt P01137 TGFB1; UniProt P36897 TGFBR1
- TGFb_TGFR2_endo [cyt]: symbol TGFb_R2_endo; initial 28.0581; GO:0016197; GO:0070021; UniProt P01137 TGFB1; UniProt P37173 TGFBR2
- TGFb [cyt]: initial 0; UniProt P01137 TGFB1
- TGFb_In [cyt]: initial 0; GO:0016197; UniProt P01137 TGFB1
- Active_TGFR2 [cyt]: symbol Active_R2; initial 0; NCIT:C45329; UniProt P37173 TGFBR2
- Active_TGFb-TGFR1-TGFR2 [cyt]: symbol Active_Rec; initial 0; NCIT:C45329; UniProt P01137 TGFB1; UniProt P36897 TGFBR1; UniProt P37173 TGFBR2
- Active_TGFb-TGFR1-TGFR2_endo [cyt]: symbol Active_Rec_endo; initial 0; GO:0016197; NCIT:C45329; UniProt P01137 TGFB1; UniProt P36897 TGFBR1; UniProt P37173 TGFBR2
- Inactive_TGFb-TGFR1-TGFR2 [cyt]: symbol Inactive_Rec; initial 0; NCIT:C154407; UniProt P01137 TGFB1; UniProt P36897 TGFBR1; UniProt P37173 TGFBR2
- pSMAD2_c [cyt]: symbol pS2_c; initial 0; NCIT:C13226; PR:000037070; UniProt Q15796 SMAD2
- SMAD2_c [cyt]: symbol S2_c; initial 638.643; NCIT:C13226; UniProt Q15796 SMAD2
- SMAD4_c [cyt]: symbol S4_c; initial 460.476; NCIT:C13226; UniProt Q13485 SMAD4
- pSMAD2_pSMAD2_SMAD4_c [cyt]: symbol pS2_pS2_S4_c; initial 0; NCIT:C13226; PR:000037070; UniProt Q13485 SMAD4; UniProt Q15796 SMAD2
- pSMAD2_trimer_c [cyt]: symbol pS2_pS2_pS2_c; initial 0; GO:0070206; NCIT:C13226; PR:000037070; UniProt Q15796 SMAD2
- SMAD7_mRNA [cyt]: symbol Smad7mRNA; initial 0.0564201; UniProt O15105 SMAD7
- SMAD7 [cyt]: symbol S7; initial 12.0434; UniProt O15105 SMAD7
- SMAD7_mRNA1 [nuc]: symbol Smad7mRNA1; initial 0.367083; UniProt O15105 SMAD7
- pSMAD2_n [nuc]: symbol pS2_n; initial 0; NCIT:C13197; PR:000037070; UniProt Q15796 SMAD2
- pSMAD2_pSMAD2_SMAD4_n [nuc]: symbol pS2_pS2_S4_n; initial 0; NCIT:C13197; PR:000037070; UniProt Q13485 SMAD4; UniProt Q15796 SMAD2
- pSMAD2_trimer_n [nuc]: symbol pS2_pS2_pS2_n; initial 0; NCIT:C13197; PR:000037070; UniProt Q15796 SMAD2
- SMAD2_n [nuc]: symbol S2_n; initial 237.399; NCIT:C13197; UniProt Q15796 SMAD2
- SMAD4_n [nuc]: symbol S4_n; initial 169.417; NCIT:C13197; UniProt Q13485 SMAD4

Reactions
1. reaction1: TGFb [cyt] => (nothing)
   modifier: TGFb_TGFR2_surface [cyt] (raises the rate)
   rate = cyt * Function_for_reaction1_0(TGFb, TGFb_R2_surface, k_medium, kf_R2_activation)
   NCIT:C20139
2. reaction2: TGFb_TGFR2_surface [cyt] => (nothing)
   modifier: TGFb [cyt] (raises the rate)
   rate = cyt * Function_for_reaction2_0(TGFb, TGFb_R2_surface, kf_R2_activation)
   GO:0001881
3. reaction3: (nothing) => Active_TGFR2 [cyt]
   modifiers: TGFb [cyt] (raises the rate), TGFb_TGFR2_surface [cyt] (raises the rate)
   rate = cyt * Function_for_reaction3_0(TGFb, TGFb_R2_surface, kf_R2_activation)
   NCIT:C40702
4. reaction4: Active_TGFR2 [cyt] => (nothing)
   rate = cyt * Function_for_reaction4_0(Active_R2, index_kb_R2, kf_R2_activation)
   GO:0032801
5. reaction5: (nothing) => TGFb_TGFR2_surface [cyt]
   modifier: Active_TGFR2 [cyt] (raises the rate)
   rate = cyt * Function_for_reaction5_0(Active_R2, index_kb_R2, kf_R2_activation)
   GO:0034394
6. reaction6: (nothing) => TGFb [cyt]
   modifier: Active_TGFR2 [cyt] (raises the rate)
   rate = cyt * Function_for_reaction6_0(Active_R2, index_kb_R2, k_medium, kf_R2_activation)
7. reaction7: TGFb_TGFR1_surface [cyt] + Active_TGFR2 [cyt] => Active_TGFb-TGFR1-TGFR2 [cyt]
   rate = cyt * kf_R1_activation * TGFb_R1_surface * Active_R2
8. reaction8: Active_TGFb-TGFR1-TGFR2 [cyt] => TGFb_TGFR1_surface [cyt] + Active_TGFR2 [cyt]
   rate = cyt * Function_for_reaction8_0(Active_Rec, index_kb_R1, kf_R1_activation)
9. reaction9: Active_TGFb-TGFR1-TGFR2_endo [cyt] => TGFb_TGFR1_endo [cyt] + TGFb_In [cyt]
   rate = cyt * kdeg_R2 * Active_Rec_endo
   GO:0001881
10. reaction10: Active_TGFb-TGFR1-TGFR2_endo [cyt] => TGFb_TGFR2_endo [cyt] + TGFb_In [cyt]
   rate = cyt * kdeg_R1 * Active_Rec_endo
   GO:0001881
11. reaction11: Active_TGFb-TGFR1-TGFR2_endo [cyt] => TGFb_TGFR1_endo [cyt] + TGFb_TGFR2_endo [cyt]
   rate = cyt * kin_deg_Ligand * Active_Rec_endo
   GO:0001881
12. reaction12: TGFb_TGFR1_endo [cyt] => (nothing)
   rate = cyt * kdeg_R1 * TGFb_R1_endo
13. reaction13: TGFb_TGFR2_endo [cyt] => (nothing)
   rate = cyt * kdeg_R2 * TGFb_R2_endo
14. reaction14: Active_TGFb-TGFR1-TGFR2 [cyt] + SMAD7 [cyt] => Inactive_TGFb-TGFR1-TGFR2 [cyt]
   rate = cyt * kf_Seq_S7_Rec * Active_Rec * S7
15. reaction15: Inactive_TGFb-TGFR1-TGFR2 [cyt] => Active_TGFb-TGFR1-TGFR2 [cyt] + SMAD7 [cyt]
   rate = cyt * Function_for_reaction15_0(Inactive_Rec, index_seq_kb, kf_Seq_S7_Rec)
   GO:0001881
16. reaction16: Inactive_TGFb-TGFR1-TGFR2 [cyt] => TGFb_TGFR1_surface [cyt] + TGFb_TGFR2_surface [cyt] + SMAD7 [cyt]
   rate = cyt * Function_for_reaction16_0(Inactive_Rec, index_induced_ligand_deg, kin_deg_Ligand)
   GO:0001881
17. reaction17: Inactive_TGFb-TGFR1-TGFR2 [cyt] => TGFb_TGFR1_surface [cyt] + TGFb_In [cyt] + SMAD7 [cyt]
   rate = cyt * Function_for_reaction17_0(Inactive_Rec, index_induced_R2_deg, kdeg_R2)
   GO:0001881
18. reaction18: TGFb_TGFR1_surface [cyt] => TGFb_TGFR1_endo [cyt]
   rate = cyt * k_in_1 * TGFb_R1_surface
   GO:0048227
19. reaction19: TGFb_TGFR2_surface [cyt] => TGFb_TGFR2_endo [cyt]
   rate = cyt * k_in_2 * TGFb_R2_surface
   GO:0048227
20. reaction20: TGFb_TGFR1_endo [cyt] => TGFb_TGFR1_surface [cyt]
   rate = cyt * Function_for_reaction20_3_0(TGFb_R1_endo, index_k_out_1_relative_speed, k_in_1)
   GO:1990126
21. reaction21: TGFb_TGFR2_endo [cyt] => TGFb_TGFR2_surface [cyt]
   rate = cyt * Function_for_reaction21_3_0(TGFb_R2_endo, index_k_out_2_relative_speed, k_in_2)
   GO:1990126
22. reaction22: Active_TGFb-TGFR1-TGFR2 [cyt] => Active_TGFb-TGFR1-TGFR2_endo [cyt]
   rate = cyt * Function_for_reaction22_3_0(Active_Rec, index_active_Rec_internalize, k_in_1)
   GO:0048227
23. reaction23: Active_TGFb-TGFR1-TGFR2_endo [cyt] => TGFb_TGFR1_endo [cyt] + TGFb_TGFR2_endo [cyt] + TGFb_In [cyt]
   rate = cyt * k_disso_Active_Rec * Active_Rec_endo
   GO:0001881
24. reaction24: TGFb_In [cyt] => (nothing)
   rate = cyt * kin_deg_Ligand * TGFb_In
25. reaction25: SMAD2_c [cyt] => pSMAD2_c [cyt]
   modifier: Active_TGFb-TGFR1-TGFR2_endo [cyt] (raises the rate)
   rate = cyt * Function_for_reaction25__1_0(Active_Rec_endo, S2_c, k_phosphorylation)
26. reaction26: 2 pSMAD2_c [cyt] + SMAD4_c [cyt] => pSMAD2_pSMAD2_SMAD4_c [cyt]
   rate = cyt * kf_trimmer * pS2_c^2 * S4_c
   GO:0070208
27. reaction27: pSMAD2_pSMAD2_SMAD4_c [cyt] => 2 pSMAD2_c [cyt] + SMAD4_c [cyt]
   rate = cyt * kb_trimmer * pS2_pS2_S4_c
28. reaction28: 2 pSMAD2_n [nuc] + SMAD4_n [nuc] => pSMAD2_pSMAD2_SMAD4_n [nuc]
   rate = nuc * kf_trimmer * pS2_n^2 * S4_n
   GO:0070208
29. reaction29: pSMAD2_pSMAD2_SMAD4_n [nuc] => 2 pSMAD2_n [nuc] + SMAD4_n [nuc]
   rate = nuc * kb_trimmer * pS2_pS2_S4_n
30. reaction30: 3 pSMAD2_c [cyt] => pSMAD2_trimer_c [cyt]
   rate = cyt * Function_for_reaction30_0(index_kf_homotrimer, kf_trimmer, pS2_c)
   GO:0070207
31. reaction31: 3 pSMAD2_n [nuc] => pSMAD2_trimer_n [nuc]
   rate = nuc * Function_for_reaction31_1_0(index_kf_homotrimer, kf_trimmer, pS2_n)
   GO:0070207
32. reaction32: pSMAD2_trimer_n [nuc] => 3 pSMAD2_n [nuc]
   rate = nuc * Function_for_reaction32_2_0(index_kb_homotrimer, kb_trimmer, pS2_pS2_pS2_n)
33. reaction33: pSMAD2_trimer_c [cyt] => 3 pSMAD2_c [cyt]
   rate = cyt * Function_for_reaction33_3_0(index_kb_homotrimer, kb_trimmer, pS2_pS2_pS2_c)
34. reaction34: SMAD2_c [cyt] => SMAD2_n [nuc]
   rate = Function_for_reaction34_3_0(S2_c, S2_import_to_nuc, cyt)
   GO:0006606
35. reaction35: SMAD2_n [nuc] => SMAD2_c [cyt]
   rate = Function_for_reaction35_4_0(S2_export_from_nuc, S2_n, nuc)
   GO:0006611
36. reaction36: SMAD4_c [cyt] => SMAD4_n [nuc]
   rate = Function_for_reaction36_4_0(S4_c, S4_import_to_nuc, cyt)
   GO:0006606
37. reaction37: SMAD4_n [nuc] => SMAD4_c [cyt]
   rate = Function_for_reaction37_4_0(S4_export_from_nuc, S4_n, nuc)
   GO:0006611
38. reaction38: pSMAD2_c [cyt] => pSMAD2_n [nuc]
   rate = Function_for_reaction38_4_0(S2_import_to_nuc, cyt, pS2_c)
   GO:0006606
39. reaction39: pSMAD2_n [nuc] => pSMAD2_c [cyt]
   rate = Function_for_reaction39_4_0(S2_export_from_nuc, nuc, pS2_n)
   GO:0006611
40. reaction40: pSMAD2_pSMAD2_SMAD4_c [cyt] => pSMAD2_pSMAD2_SMAD4_n [nuc]
   rate = Function_for_reaction40_4_0(Trimer_import_to_nuc, cyt, pS2_pS2_S4_c)
   GO:0006606
41. reaction41: pSMAD2_trimer_c [cyt] => pSMAD2_trimer_n [nuc]
   rate = Function_for_reaction41_1_0(Trimer_import_to_nuc, cyt, pS2_pS2_pS2_c)
   GO:0006606
42. reaction42: pSMAD2_n [nuc] => SMAD2_n [nuc]
   rate = nuc * k_Dephos * pS2_n
43. reaction43: pSMAD2_pSMAD2_SMAD4_n [nuc] => pSMAD2_n [nuc] + SMAD2_n [nuc] + SMAD4_n [nuc]
   rate = nuc * Function_for_reaction43_0(index_trimer_dephos, k_Dephos, pS2_pS2_S4_n)
44. reaction44: (nothing) => SMAD2_c [cyt]
   rate = cyt * Function_for_reaction44_3_0(S2_export_from_nuc, S2_import_to_nuc, S2_total, kdeg_S2)
45. reaction45: (nothing) => SMAD4_c [cyt]
   rate = cyt * Function_for_reaction45_4_0(S4_export_from_nuc, S4_import_to_nuc, S4_total, kdeg_S4)
46. reaction46: (nothing) => TGFb_TGFR1_surface [cyt]
   rate = cyt * Function_for_reaction46_4_0(R1_total, index_k_out_1_relative_speed, k_in_1, kdeg_R1)
47. reaction47: (nothing) => TGFb_TGFR2_surface [cyt]
   rate = cyt * Function_for_reaction47_4_0(R2_total, index_k_out_2_relative_speed, k_in_2, kdeg_R2)
48. reaction50: (nothing) => SMAD7_mRNA1 [nuc]
   modifier: pSMAD2_pSMAD2_SMAD4_n [nuc] (raises the rate)
   rate = nuc * Function_for_reaction50__2_0(K_mran, hill_fact1, k_induced_S7_production, mRNA_prod, pS2_pS2_S4_n)
   GO:0009299
49. reaction51: SMAD7_mRNA1 [nuc] => SMAD7_mRNA [cyt]
   rate = Function_for_reaction51_1_0(Smad7mRNA1, export_cytoplasm, nuc)
   GO:0006397
50. reaction52: (nothing) => SMAD7 [cyt]
   modifier: SMAD7_mRNA [cyt] (raises the rate)
   rate = cyt * Function_for_reaction52_2_0(Smad7mRNA, k_S7_protein)
   GO:0009299
51. reaction53: SMAD2_c [cyt] => (nothing)
   rate = cyt * kdeg_S2 * S2_c
52. reaction54: SMAD2_n [nuc] => (nothing)
   rate = nuc * kdeg_S2 * S2_n
53. reaction55: pSMAD2_n [nuc] => (nothing)
   rate = nuc * kdeg_S2 * pS2_n
54. reaction56: pSMAD2_c [cyt] => (nothing)
   rate = cyt * kdeg_S2 * pS2_c
55. reaction57: SMAD4_c [cyt] => (nothing)
   rate = cyt * kdeg_S4 * S4_c
56. reaction58: SMAD4_n [nuc] => (nothing)
   rate = nuc * kdeg_S4 * S4_n
57. reaction59: pSMAD2_pSMAD2_SMAD4_c [cyt] => pSMAD2_c [cyt] + SMAD4_c [cyt]
   rate = cyt * kdeg_S2 * pS2_pS2_S4_c
58. reaction60: pSMAD2_pSMAD2_SMAD4_c [cyt] => 2 pSMAD2_c [cyt]
   rate = cyt * kdeg_S4 * pS2_pS2_S4_c
59. reaction61: pSMAD2_trimer_c [cyt] => 2 pSMAD2_c [cyt]
   rate = cyt * kdeg_S2 * pS2_pS2_pS2_c
60. reaction62: pSMAD2_pSMAD2_SMAD4_n [nuc] => pSMAD2_n [nuc] + SMAD4_n [nuc]
   rate = nuc * kdeg_S2 * pS2_pS2_S4_n
61. reaction63: pSMAD2_pSMAD2_SMAD4_n [nuc] => 2 pSMAD2_n [nuc]
   rate = nuc * kdeg_S4 * pS2_pS2_S4_n
62. reaction64: pSMAD2_trimer_n [nuc] => 2 pSMAD2_n [nuc]
   rate = nuc * kdeg_S2 * pS2_pS2_pS2_n
63. reaction65: SMAD7_mRNA1 [nuc] => (nothing)
   rate = nuc * kmRNA1deg_S7 * Smad7mRNA1
64. reaction66: SMAD7_mRNA [cyt] => (nothing)
   rate = cyt * kmRNAdeg_S7 * Smad7mRNA
65. reaction67: SMAD7 [cyt] => (nothing)
   rate = cyt * kdeg_S7 * S7
66. reaction68: TGFb [cyt] => (nothing)
   rate = cyt * WASH_LIGAND * TGFb

Rules and equations
- TGFb_Ligand_DOSE = 5
- NUC_CYT_SMAD2 = offset_restimulation_2_5pM + scale_restimulation_2_5pM * (2 * pS2_pS2_S4_n + S2_n + pS2_n + 3 * pS2_pS2_pS2_n) / (2 * pS2_pS2_S4_c + S2_c + pS2_c + 3 * pS2_pS2_pS2_c)

Functions
- Function_for_reaction33_3_0(index_kb_homotrimer, kb_trimmer, pS2_pS2_pS2_c) = index_kb_homotrimer * kb_trimmer * pS2_pS2_pS2_c
- Function_for_reaction20_3_0(TGFb_R1_endo, index_k_out_1_relative_speed, k_in_1) = TGFb_R1_endo * index_k_out_1_relative_speed * k_in_1
- Function_for_reaction32_2_0(index_kb_homotrimer, kb_trimmer, pS2_pS2_pS2_n) = index_kb_homotrimer * kb_trimmer * pS2_pS2_pS2_n
- Function_for_reaction25__1_0(Active_Rec_endo, S2_c, k_phosphorylation) = k_phosphorylation * Active_Rec_endo * S2_c
- Function_for_reaction52_2_0(Smad7mRNA, k_S7_protein) = Smad7mRNA * k_S7_protein
- Function_for_reaction47_4_0(R2_total, index_k_out_2_relative_speed, k_in_2, kdeg_R2) = R2_total * k_in_2 * kdeg_R2^2 / (k_in_2 * kdeg_R2 + kdeg_R2^2 + index_k_out_2_relative_speed * k_in_2 * kdeg_R2)
- Function_for_reaction51_1_0(Smad7mRNA1, export_cytoplasm, nuc) = nuc * Smad7mRNA1 * export_cytoplasm
- Function_for_reaction39_4_0(S2_export_from_nuc, nuc, pS2_n) = nuc * S2_export_from_nuc * pS2_n
- Function_for_reaction8_0(Active_Rec, index_kb_R1, kf_R1_activation) = Active_Rec * index_kb_R1 * kf_R1_activation
- Function_for_reaction34_3_0(S2_c, S2_import_to_nuc, cyt) = cyt * S2_c * S2_import_to_nuc
- Function_for_reaction31_1_0(index_kf_homotrimer, kf_trimmer, pS2_n) = index_kf_homotrimer * kf_trimmer * pS2_n^3
- Function_for_reaction5_0(Active_R2, index_kb_R2, kf_R2_activation) = Active_R2 * index_kb_R2 * kf_R2_activation
- Function_for_reaction38_4_0(S2_import_to_nuc, cyt, pS2_c) = cyt * S2_import_to_nuc * pS2_c
- Function_for_reaction16_0(Inactive_Rec, index_induced_ligand_deg, kin_deg_Ligand) = Inactive_Rec * index_induced_ligand_deg * kin_deg_Ligand
- Function_for_reaction4_0(Active_R2, index_kb_R2, kf_R2_activation) = Active_R2 * index_kb_R2 * kf_R2_activation
- Function_for_reaction3_0(TGFb, TGFb_R2_surface, kf_R2_activation) = TGFb * TGFb_R2_surface * kf_R2_activation
- Function_for_reaction2_0(TGFb, TGFb_R2_surface, kf_R2_activation) = TGFb * TGFb_R2_surface * kf_R2_activation
- Function_for_reaction30_0(index_kf_homotrimer, kf_trimmer, pS2_c) = index_kf_homotrimer * kf_trimmer * pS2_c^3
- Function_for_reaction37_4_0(S4_export_from_nuc, S4_n, nuc) = nuc * S4_n * S4_export_from_nuc
- Function_for_reaction6_0(Active_R2, index_kb_R2, k_medium, kf_R2_activation) = Active_R2 * index_kb_R2 * kf_R2_activation / k_medium
- Function_for_reaction45_4_0(S4_export_from_nuc, S4_import_to_nuc, S4_total, kdeg_S4) = S4_total * (S4_import_to_nuc * kdeg_S4 + S4_export_from_nuc * kdeg_S4 + kdeg_S4^2) / (2 * S4_import_to_nuc + S4_export_from_nuc + kdeg_S4)
- Function_for_reaction35_4_0(S2_export_from_nuc, S2_n, nuc) = nuc * S2_n * S2_export_from_nuc
- Function_for_reaction44_3_0(S2_export_from_nuc, S2_import_to_nuc, S2_total, kdeg_S2) = S2_total * (S2_import_to_nuc * kdeg_S2 + S2_export_from_nuc * kdeg_S2 + kdeg_S2^2) / (2 * S2_import_to_nuc + S2_export_from_nuc + kdeg_S2)
- Function_for_reaction40_4_0(Trimer_import_to_nuc, cyt, pS2_pS2_S4_c) = cyt * Trimer_import_to_nuc * pS2_pS2_S4_c
- Function_for_reaction41_1_0(Trimer_import_to_nuc, cyt, pS2_pS2_pS2_c) = cyt * Trimer_import_to_nuc * pS2_pS2_pS2_c
- Function_for_reaction46_4_0(R1_total, index_k_out_1_relative_speed, k_in_1, kdeg_R1) = R1_total * k_in_1 * kdeg_R1^2 / (k_in_1 * kdeg_R1 + kdeg_R1^2 + index_k_out_1_relative_speed * k_in_1 * kdeg_R1)
- Function_for_reaction21_3_0(TGFb_R2_endo, index_k_out_2_relative_speed, k_in_2) = TGFb_R2_endo * index_k_out_2_relative_speed * k_in_2
- Function_for_reaction22_3_0(Active_Rec, index_active_Rec_internalize, k_in_1) = Active_Rec * index_active_Rec_internalize * k_in_1
- Function_for_reaction17_0(Inactive_Rec, index_induced_R2_deg, kdeg_R2) = Inactive_Rec * index_induced_R2_deg * kdeg_R2
- Function_for_reaction1_0(TGFb, TGFb_R2_surface, k_medium, kf_R2_activation) = TGFb * TGFb_R2_surface * kf_R2_activation / k_medium
- Function_for_reaction15_0(Inactive_Rec, index_seq_kb, kf_Seq_S7_Rec) = Inactive_Rec * index_seq_kb * kf_Seq_S7_Rec
- Function_for_reaction43_0(index_trimer_dephos, k_Dephos, pS2_pS2_S4_n) = index_trimer_dephos * k_Dephos * pS2_pS2_S4_n
- Function_for_reaction36_4_0(S4_c, S4_import_to_nuc, cyt) = cyt * S4_c * S4_import_to_nuc
- Function_for_reaction50__2_0(K_mran, hill_fact1, k_induced_S7_production, mRNA_prod, pS2_pS2_S4_n) = mRNA_prod + k_induced_S7_production * pS2_pS2_S4_n^hill_fact1 / (K_mran^hill_fact1 + pS2_pS2_S4_n^hill_fact1)

Parameters
K_mran = 223.595; R1_total = 34.8728; R2_total = 34.9992; S2_export_from_nuc = 1.9987; S2_import_to_nuc = 0.371577; S2_total = 876.042; S4_export_from_nuc = 0.196811; S4_import_to_nuc = 0.0370885; S4_total = 629.893; Trimer_import_to_nuc = 0.144033; export_cytoplasm = 0.0304371; hill_fact1 = 3.98593
index_active_Rec_internalize = 0.537381; index_induced_R2_deg = 1.00038; index_induced_ligand_deg = 2.72107; index_k_out_1_relative_speed = 0.566652; index_k_out_2_relative_speed = 0.245785; index_kb_R1 = 1.6123; index_kb_R2 = 8.70468; index_kb_homotrimer = 0.0164056; index_kf_homotrimer = 4.48446; index_seq_kb = 0.000881183; index_trimer_dephos = 2.60999; kS4_effective_2 = 1
k_Dephos = 0.139418; k_S7_protein = 0.21827; k_disso_Active_Rec = 0.00103715; k_in_1 = 0.200921; k_in_2 = 0.625805; k_induced_S7_production = 4.99901; k_medium = 2018.93; k_phosphorylation = 0.0701274; kb_trimmer = 1.60762; kdeg_R1 = 0.0586555; kdeg_R2 = 0.00100039; kdeg_S2 = 0.000514148
kdeg_S4 = 0.00480203; kdeg_S7 = 0.00102254; kf_R1_activation = 4.98548; kf_R2_activation = 4.95555; kf_Seq_S7_Rec = 0.882167; kf_trimmer = 4.8143; kin_deg_Ligand = 0.720198; kmRNA1deg_S7 = 0.00521889; kmRNAdeg_S7 = 0.0990155; mRNA_prod = 0.0130887; effective (Restimulation) = 0; WASH_LIGAND = 0
offset_restimulation_2_5pM (offset_restimulation_5pM) = 0.05; scale_restimulation_2_5pM (scale_restimulation_5pM) = 1.28428

Initial assignments
- TGFb_R1_surface = R1_total * kdeg_R1 * (kdeg_R1 + index_k_out_1_relative_speed * k_in_1) / (k_in_1 * kdeg_R1 + kdeg_R1^2 + index_k_out_1_relative_speed * k_in_1 * kdeg_R1)
- TGFb_R2_surface = R2_total * kdeg_R2 * (kdeg_R2 + index_k_out_2_relative_speed * k_in_2) / (k_in_2 * kdeg_R2 + kdeg_R2^2 + index_k_out_2_relative_speed * k_in_2 * kdeg_R2)
- TGFb_R1_endo = R1_total * k_in_1 * kdeg_R1 / (k_in_1 * kdeg_R1 + kdeg_R1^2 + index_k_out_1_relative_speed * k_in_1 * kdeg_R1)
- TGFb_R2_endo = R2_total * k_in_2 * kdeg_R2 / (k_in_2 * kdeg_R2 + kdeg_R2^2 + index_k_out_2_relative_speed * k_in_2 * kdeg_R2)
- S2_c = S2_total * (S2_export_from_nuc + kdeg_S2) / (2 * S2_import_to_nuc + S2_export_from_nuc + kdeg_S2)
- S4_c = S4_total * (S4_export_from_nuc + kdeg_S4) / (2 * S4_import_to_nuc + S4_export_from_nuc + kdeg_S4)
- Smad7mRNA = export_cytoplasm * mRNA_prod / (2 * kmRNAdeg_S7 * (export_cytoplasm + kmRNA1deg_S7))
- S7 = export_cytoplasm * k_S7_protein * mRNA_prod / (2 * kdeg_S7 * kmRNAdeg_S7 * (export_cytoplasm + kmRNA1deg_S7))
- Smad7mRNA1 = mRNA_prod / (export_cytoplasm + kmRNA1deg_S7)
- S2_n = 2 * S2_total * S2_import_to_nuc / (2 * S2_import_to_nuc + S2_export_from_nuc + kdeg_S2)
- S4_n = 2 * S4_total * S4_import_to_nuc / (2 * S4_import_to_nuc + S4_export_from_nuc + kdeg_S4)
- WASH_LIGAND = 0

Events
- Ligand1_injection: when time = 1e-06, set TGFb = TGFb_Ligand_DOSE
- Ligand1_start_wash: when time > 479 and time < 479.5, set WASH_LIGAND = 1000000
- Ligand2_injection: when time = 480.1, set TGFb = TGFb_Ligand_DOSE
- Ligand1_stop_wash: when time >= 480, set WASH_LIGAND = 0

This is Strasen2018 - TGFb SMAD Signalling - Restimulation with 5pM TGFb at 8hr (BioModels BIOMD0000000995).

Organism: Homo sapiens
Publication: PMID 29371237
Annotated as: GO:0007179, GO:0038105

Restimulation with 5pM TGFβ at 8 hrs, shown in Figure 4F